4-dimethylsulfonio-2-hydroxybutyrate (cpd22695) in ModelSEED biochemistry

formula C6H12O3S, charge 0, mass 164.0; SMILES C[S+](C)CC[C@@H](O)C(=O)[O-]; InChIKey BEBZGOSIJCIAKQ-RXMQYKEDSA-N

Synonyms: (2R)-4-(dimethylsulfaniumyl)-2-hydroxybutanoate; 4-dimethylsulfonio-2-hydroxybutanoate; D-4-dimethylsulfonio-2-hydroxybutyrate; D-dimethylsulfonio-2-hydroxybutanoate; D-dimethylsulfonio-2-hydroxybutyrate; dimethylsulfonio-2-hydroxybutanoate; dimethylsulfonio-2-hydroxybutyrate

MetaCyc CPD-10470; ChEBI 155853

Formed in:
- 2-hydroxy-4-methylthiobutanoate + Methylated-methyl-acceptors <=> 4-dimethylsulfonio-2-hydroxybutyrate + Demethylated-methyl-acceptors (rxn25814)
- S-Adenosyl-L-methionine + 2-hydroxy-4-methylthiobutanoate <=> S-Adenosyl-homocysteine + 4-dimethylsulfonio-2-hydroxybutyrate (rxn55693)
Consumed in:
- H2O + 4-dimethylsulfonio-2-hydroxybutyrate => CO2 + 4 H+ + DMSP (rxn25816)
- H2O + 2 Acceptor + 4-dimethylsulfonio-2-hydroxybutyrate <=> CO2 + DMSP + 2 Donor-H2 (rxn43206)